Text mining of the figure suggests these Homo sapiens genes: DGKB, ATR, APC, MYLK2, EEF2K, TRPC4, GNRHR, PKIB, RPL31, RAN, PRPS1, FRK, HNF4A, PEX26, APOA4, PTK7, PTGDS
Text mining of the figure suggests these Mus musculus genes: Dgkb, Atr, Dgkz, Cea, Apc, Mylk2, Eef2k, Trpc4, Gnrhr, Pkib, Rpl31, Ran, Prps1, Frk, Hnf4a, Pex26, Apoa4, Ptk7, Ptgds

Caption: (A) A network of hits highly enriched in cell cycle-related genes. Solid lines, physical interactions; dashed lines, indirect interactions. (B) A network of physically interacting (solid lines) hits clustered around protein kinase A and calmodulin. ER K1/2 is drawn as a central component based on numerous indirect links between constituents of these pathways and ER K activation. (C) An example of a cluster identifying a new target candidate, the transcription factor HNF4A, a known master regulator of multiple targets relevant to tumor aggressiveness, as a hub connected to numerous resistance genes. Although this gene has not itself been found among the hits in any analyzed screens, it can directly transcriptionally regulate multiple sensitizing hits from different screens, and may be worth exploration as a possible therapeutic target. Pathway-centered network modules clustered around subsets of hits pooled from different screens were assembled using Ingenuity Pathway Analysis Software, then redrawn for image clarity. Protein complexes retrieved by Ingenuity are colored according to the status of the constituents: sensitizing hits are shown in red and antagonistic hits in green. Functionally related non-hit proteins have been provided to connect the hit network, and are indicated in white.
Paper: Chemotherapy and signaling. Tetyana Bagnyukova, et al. Cancer Biol Ther. 2010 Nov 1;10(9):839-853. PMC3012138, F3
Pathway figure: A network of hits highly enriched in cell cycle-related genes
